Pathway: 3-deoxy-D-manno-octulosonate biosynthesis
Organism: Burkholderia mallei (strain NCTC 10229)

Class: Carbohydrate biosynthesis

Sub-pathway: 3-deoxy-D-manno-octulosonate from D-ribulose 5-phosphate
Step 2 of 3: 2-dehydro-3-deoxyphosphooctonate aldolase, gene kdsA (BMA10229_A3124), UniProt A2SAU6, EC 2.5.1.55
  D-arabinose 5-phosphate + phosphoenolpyruvate + H2O = 3-deoxy-alpha-D-manno-2-octulosonate-8-phosphate + phosphate [RHEA:14053]
  Location: Cytoplasm
  Evidence for the pathway: by sequence model
